Organism: Synechococcus sp. (strain RCC307)

Member: D-fructose 1,6-bisphosphatase class 2/sedoheptulose 1,7-bisphosphatase, gene SynRCC307_1255, UniProt A5GTE9, EC 3.1.3.11, 3.1.3.37
  beta-D-fructose 1,6-bisphosphate + H2O = beta-D-fructose 6-phosphate + phosphate [RHEA:11064]
  D-sedoheptulose 1,7-bisphosphate + H2O = D-sedoheptulose 7-phosphate + phosphate [RHEA:17461]
  Cofactors: Mn(2+)
  Function: Catalyzes the hydrolysis of fructose 1,6-bisphosphate (Fru 1,6-P2) and sedoheptulose 1,7-bisphosphate (Sed 1,7-P2) to fructose 6-phosphate and sedoheptulose 7-phosphate, respectively.

Pathway: Calvin cycle (carbohydrate biosynthesis) in Synechococcus sp. (strain RCC307).
